The Nrf2-ARE Pathway: An Indicator and Modulator of Oxidative Stress in Neurodegeneration
The Nrf2-ARE Pathway: An Indicator and Modulator of Oxidative Stress in Neurodegeneration. Jeffrey A. Johnson, et al. Ann N Y Acad Sci. ;1147:61-69. PMC2605641, F3

Primary cortical neuronal cultures were infected with Ad-GFP (50 MOI) prior to treatment with tBHQ. At this MOI the adenovirus selectively infected astrocytes allowing for FAC sorting to be performed on the cultures. Post-sort analysis of the isolated cell populations showed < 0.01% contamination on the neuronal GFP-negative pool with astrocytes and < 5% contamination of the astrocyte GFP-positive pool with neurons. RNA was isolated from the sorted pools and analyzed by microarray analysis (Kraft et al, 2004). A hypothetical diagram of some of the pathways changed with tBHQ treatment in the astrocytes (GFP-positive) and the neurons (GFP-negative) based upon microarray analysis is shown above. The protective cellular shield reflects genes that are consistently changed with activation of Nrf2 to combat oxidative stress and toxicants. The majority of these genes change in the astrocyte. Other genes involved in energy metabolism were also changed. Solid arrowheads indicate pathways with one or more enzymes upregulated by tBHQ treatment (eg. More than five enzymes converting glucose to pyruvate are increased by tBHQ in the astrocyte population). Hollow arrowheads on solid lines indicate known interactions that are not changed by tBHQ. Arrows with stippled lines indicate a proposed interaction between neurons and glia that is not yet proven. Files containing all of the microarray data are available for download at http://www.pharmacy.wisc.edu/facstaff/sciences/JohnsonGroup/microdata.cfm. Reprinted from Molecular Biology and Pharmacology of Tissue Repair, Volume 1302, Johnson et al., The Nrf2-ARE pathway: A potential therapeutic target for neurodegenerative diseases, 143–153, 2007 with permission from Elsevier.
